VID28 (SGD:S000001279)
Organism: Saccharomyces cerevisiae S288C
Type: Gene Ontology causal activity model

Annotated activities:
- VID28 has no recorded molecular function [GO_REF:0000015]
- VID28 acts in proteasome-mediated ubiquitin-dependent protein catabolic process [PMID 12686616]
- VID28 acts in protein catabolic process in the vacuole [PMID 15358789]
- VID28 acts in negative regulation of gluconeogenesis [PMID 12686616]
- VID28 acts in ascospore formation [PMID 12586695]
Other statements:
- VID28 (located in cytoplasm) [PMID 14562095]
- VID28 (located in nucleus) [PMID 14562095]
- VID28 (part of GID complex) [PMID 16872538]